XPC (Homo sapiens): relations recorded in Comparative Toxicogenomics Database
Pathway Commons computed the links between genes from records about chemicals. Many just mean that two genes share a chemical or a treatment in the cited papers.

XPC changes the state of AHR [PMID 18180859, 26655675, 29724254, 32376357]; AR [PMID 12970580, 24555532, 26655675]; AREG [PMID 22820758, 23159501, 23548138, 26655675]; ATF6 [PMID 19675143, 20554909, 26655675]; BAK1 [PMID 26655675, 28189646]; BCL2L1 [PMID 26655675, 28189646]; BID [PMID 12576300, 17265450, 26655675]; CASP1 [PMID 26655675, 28814068, 30878009, 31313453, 31836503, 33159583 and 2 more]; CASP3 [PMID 16946128, 20554909, 26472149, 26655675, 26867688, 27187980 and 10 more]; CASP9 [PMID 19675143, 26655675, 26867688, 32985769, 34718062]; CCL2 [PMID 10359894, 10919993, 17618502, 20026096, 20801209, 21652769 and 4 more]; CCL5 [PMID 10359894, 10919993, 26655675, 32487172]; CDKN2A [PMID 26655675, 31551408]; CRP [PMID 19675143, 26655675]; CSF2 [PMID 10051702, 10645887, 11694458, 17618502, 19460412, 20801209 and 6 more]; CSF3 [PMID 20026096, 26655675]; CXCL1 [PMID 23638009, 25219656, 26655675, 27377055, 28555929, 31822346]; CXCL8 [PMID 10051702, 10359894, 10919993, 15744755, 17450221, 17618502 and 30 more]; CYP1A1 [PMID 18180859, 26655675, 29724254, 32376357]; DNMT1 [PMID 26655675, 31551408]; DNMT3B [PMID 26655675, 31551408]; EP300 [PMID 17395887, 26655675]; EREG [PMID 26655675, 29703138]; ESR1 [PMID 15253042, 26655675]; EZH2 [PMID 26655675, 31551408].
XPC changes the state of FGF2 [PMID 26655675, 31026735]; HSPA1A [PMID 19675143, 26655675]; IFNG [PMID 19159656, 26655675, 28253935, 29202419, 32620109]; IL10 [PMID 17618502, 23638009, 26588473, 26655675, 32620109]; IL13 [PMID 26655675, 32725971, 36549504]; IL17A [PMID 26655675, 31086988, 35670047]; IL18 [PMID 17630318, 26655675]; IL1A [PMID 21818627, 23962744, 26655675, 28341207, 29103985]; IL1B [PMID 15744755, 17618502, 18406506, 18700232, 20026096, 20801209 and 17 more]; IL24 [PMID 26655675, 29703138]; IL4 [PMID 19159656, 23618096, 26655675]; IL5 [PMID 26588473, 26655675, 32725971]; IL6 [PMID 11216681, 15744755, 17301066, 17450221, 17618502, 17630318 and 40 more]; IL7 [PMID 20026096, 26655675]; KDM2A [PMID 26655675, 31551408]; LYZ [PMID 26655675, 31301536]; MMP1 [PMID 19337515, 26655675, 29731195]; MMP2 [PMID 26179980, 26655675, 29559844]; MMP9 [PMID 26655675, 29716632, 35247514]; MUC5AC [PMID 26655675, 29787794]; NFKB1 [PMID 16890772, 26655675]; NOTCH1 [PMID 26655675, 33159583]; PARP1 [PMID 26655675, 27187980, 35303175]; PDGFB [PMID 26655675, 28189646]; PTGS2 [PMID 17395887, 26655675].
XPC changes the state of PTK2 [PMID 16946128, 17680010, 19573573, 22273695, 24139157, 26655675 and 2 more]; RELA [PMID 16890772, 21665565, 26655675]; TET1 [PMID 26655675, 31551408]; TGFA [PMID 22820758, 24555532, 26655675]; TGFB1 [PMID 11216681, 15744755, 26655675]; TIMP1 [PMID 26655675, 29716632, 31743964]; TNF [PMID 8886760, 10919993, 15613243, 15744755, 16705808, 17301066 and 26 more]; TSLP [PMID 18049884, 26655675, 31743964]; VEGFA [PMID 17630318, 26655675, 29703138, 31026735].
XPC has its expression controlled by NFE2L1 [PMID 32188015]; PPARA [PMID 19710929]; RAD23B [PMID 21742020]; TP53 [PMID 18089819, 22331493].
XPC is affected by (S)-colchicine [PMID 24211769]; 17beta-estradiol [PMID 22082530, 32145629]; 2,2',4,4'-Tetrabromodiphenyl ether [PMID 31675489]; 2,4,6-tribromophenol [PMID 31675489]; 2,4-dibromophenyl 2,4,6-tribromophenyl ether [PMID 31675489]; 3,3',4,4',5-pentachlorobiphenyl [PMID 19553035]; 3,3',5,5'-tetrabromobisphenol A [PMID 31675489]; 4-hydroxynon-2-enal [PMID 12419474]; 5-aza-2'-deoxycytidine [PMID 22082530]; Arsenic [PMID 21235219, 32188015]; CGP 52608 [PMID 28238834]; FR900359 [PMID 37730182]; Gold [PMID 36057382]; Lactic Acid [PMID 30851411]; N(alpha)-methyl-L-tryptophan [PMID 31054353]; N,N,N',N'-tetrakis(2-pyridylmethyl)ethylenediamine [PMID 33645215]; N-benzyloxycarbonyl-L-leucyl-L-leucyl-L-leucinal [PMID 28237621]; Nonidet P-40 [PMID 26552463]; Ptaquiloside [PMID 22143989]; Resveratrol [PMID 23557933]; Y-27632 [PMID 20878077]; acrolein [PMID 32699268]; adenine [PMID 24211769]; aflatoxin B1 [PMID 20106945, 21641981, 27153756, 29445054]; alpha-pinene [PMID 32699268].
XPC is affected by benzene [PMID 15342939, 18724895, 19162166]; benzo[a]pyrene [PMID 19428948, 19553035, 19748547, 20504355, 22209252, 23894430 and 4 more]; benzo[a]pyrene diol epoxide I [PMID 18085531, 27694624, 28593498, 30430156]; bisphenol A [PMID 30352284, 31675489]; cadmium dichloride [PMID 25596134]; caffeine [PMID 35688186]; carcinogenic agent [PMID 22269147]; chloroacetaldehyde [PMID 25596134]; cidofovir anhydrous [PMID 25596134]; cisplatin [PMID 21532991, 21696631, 21742020, 21858171, 22331493, 24211769 and 1 more]; coumarin [PMID 35688186]; cyclophosphamide [PMID 29445054]; cyclosporin A [PMID 25596134]; cylindrospermopsin [PMID 23726867]; dioxygen [PMID 25596134]; doxorubicin [PMID 29803840, 36634904]; ethyl methanesulfonate [PMID 23649840]; folic acid [PMID 30020114]; formaldehyde [PMID 23649840]; hydrogen peroxide [PMID 15458575, 21751221, 26846883]; hydroxyurea [PMID 18647660]; ifosfamide [PMID 25596134]; methyl methanesulfonate [PMID 23649840, 26011545]; methylarsonous acid [PMID 19382146]; nimustine [PMID 18089819].
XPC is affected by ozone [PMID 27206323, 32699268]; paracetamol [PMID 22230336, 33387578]; picoxystrobin [PMID 33512557]; pirinixic acid [PMID 19710929]; piroxicam [PMID 21858171]; quercetin [PMID 17103110, 21632981]; sodium arsenite [PMID 12377979, 12760830, 17558810, 19382146, 21696631, 22331493 and 3 more]; sterigmatocystin [PMID 23296099]; valproic acid [PMID 21507255, 25979313]; volatile organic compound [PMID 32699268]; zidovudine [PMID 21192964, 23675285].
XPC is in a complex with CAPRIN1; CREB1; RORA; SP1.